Organism: Pseudomonadaceae
Source: RegPrecise 3
Regulator type: Transcription factor
Regulation mode: repressor (activator)
Genomes: Azotobacter vinelandii AvOP (2 genes); Pseudomonas putida KT2440 (11 genes); Pseudomonas aeruginosa PAO1 (3 genes); Pseudomonas fluorescens Pf-5 (6 genes); Pseudomonas syringae pv. tomato str. DC3000 (3 genes); Pseudomonas stutzeri A1501 (3 genes); Pseudomonas entomophila L48 (10 genes); Pseudomonas mendocina ymp (3 genes)
Most common sites: CCTGAAAACCCTTCATG, TCTGAGTTTGTCTCATG, CATGAGACAAACTCAGA, ATTGAGACAAACTCATT, TTTGAGATGAACCCAAG, CTTGGGTTCATCTCAAA

Regulated gene orthologs, most conserved first:
- metR (Homocysteine-responsive transcriptional regulator of methionine metabolism, LysR family): 8 of 8 genomes (Avin_13970, PP2696, PA3587, PFL_4890, PSPTO4180, PST_2852, PSEEN1184, Pmen_1682)
- metE (5-methyltetrahydropteroyltriglutamate--homocysteine methyltransferase (EC 2.1.1.14)): 7 of 8 genomes (Avin_13980, PA1927, PFL_2404, PSPTO4179, PST_2850, PSEEN4639, Pmen_1683)
- metH (5-methyltetrahydrofolate--homocysteine methyltransferase, B12-dependent (EC 2.1.1.13)): 7 of 8 genomes (PP2375, PA1843, PFL_3662, PSPTO2732, PST_2223, PSEEN3382, Pmen_2159)
- metE2 (Methionine synthase II, vitamin-B12 independent (EC 2.1.1.14)): 3 of 8 genomes (PP4637, PFL_3511, PSEEN2747)
- PF08908 (Protein of unknown function DUF1852): 3 of 8 genomes (PP2699, PFL_3510, PSEEN2746)
- PF01613 (Flavin reductase-like, FMN-binding): 3 of 8 genomes (PP2697, PFL_3512, PSEEN2748)
- metF2 (5,10-methylenetetrahydrofolate reductase (EC 1.5.1.20)): 2 of 8 genomes (PP4638, PSEEN4641)
- dsbC (Thiol:disulfide interchange protein DsbC): 2 of 8 genomes (PP1469, PSEEN4253)
- hom (Homoserine dehydrogenase (EC 1.1.1.3)): 2 of 8 genomes (PP1470, PSEEN4252)
- thrC (Threonine synthase (EC 4.2.3.1)): 2 of 8 genomes (PP1471, PSEEN4251)

Regulog: MetR - Pseudomonadaceae
Biological process: Methionine biosynthesis
Effector: Homocysteine
Regulator family: LysR
